Drug: Keracyanin chloride (INN)
KEGG drug D08097
Also called: Meralop (TN)

[Properties]
Formula: C27H31O15. Cl
Exact mass: 630.1351
Mol weight: 630.98

[Efficacy]
Rhodopsin resynthesis promoter (ophthalmic)

[Comment]
Same as: C04491

[Cross-references]
CAS: 18719-76-1
PubChem: 96024787
NIKKAJI: J231.166F
